Caption: ChREBP regulates fructose metabolism in intestine and liver. Dietary fructose gets into absorptive enterocytes in small intestine through GLUT5 located at brush border, and is translocated into circulation via GLUT2. In enterocytes, fructose also undergoes fructolysis and gluconeogenesis, and consequently is absorbed into circulation in the form of glucose. As a positive feedback mechanism, dietary fructose activates ChREBP pathway, and thereby promotes fructose absorption and glucogenesis in enterocytes. In the liver, fructose-activated ChREBP promotes glucose production, lipogenesis, and FGF21 production and secretion. Long-term fructose overconsumption promotes the pathogenesis of hepatic steatosis due to excessive activation of ChREBP pathway. ChREBP: Carbohydrate-responsive element–binding protein; FGF21: Fibroblast growth factor 21; GLUT: Glucose transporter.
Paper: Fructose and metabolic diseases: too much to be good. Ya-Nan Shi, et al. Chin Med J (Engl). 2021 Jun 5;134(11):1276-1285. PMC8183764, F2
Pathway figure: Fructose and metabolic diseases: too much to be good
